Level of organisation: Cellular
Cell type: cell
Organ: organ
Component: process Wnt protein secretion (GO:0061355), object protein-serine O-palmitoleoyltransferase porcupine (PR:000030936), action increased
Upstream events: Increase, Reactive oxygen species
Downstream events: beta-catenin activation
Taxa (evidence): Homo sapiens (high), Mus musculus (high)
Life stages: All life stages (moderate)
Sex: Unspecific (high)

Name: Increase, porcupine-induced Wnt secretion and Wnt signaling activation
Key event 1754, AOP-Wiki

Part of:
- Increase in reactive oxygen species (ROS) leading to human treatment-resistant gastric cancer (AOP 298, as key event)

How it works:
Porcupine, which is a trans-membrane endoplasmic reticulum O-acyl transferase, is important for the secretion of Wnt ligands(Saha et al., 2016a). WNTs are secreted proteins that contain 22-24 conserved cysteine residues (Foulquier et al., 2018). The WNT molecules consist of molecular families including WNT1, WNT2, WNT2B/WNT13, WNT3, WNT4, WNT5A, WNT5B, WNT6, WNT7A, WNT7B, WNT8A, WNT8B, WNT10B, WNT11, and WNT16. (Clevers & Nusse, 2012; M. Katoh, 2001; Kusserow et al., 2005)
Wnt proteins consist of 350-400 amino acids (Saito-Diaz et al., 2013).
WNT ligands are known to trigger at least three different downstream signaling cascades including canonical WNT/beta-catenin signaling pathway, non-canonical WNT/Ca2+ pathway, and planer cell polarity (PCP) pathway(De, 2011; Lai, Chien, & Moon, 2009; Willert & Nusse, 2012). WNTs bind to Frizzled proteins, which are seven-pass transmembrane receptors with an extracellular N-terminal cysteine-rich domain (Bhanot et al., 1996; Clevers, 2006). Wnt signaling begins with the binding of Wnt ligand towards the Frizzled receptors (Mohammed et al., 2016).
Wnt ligands bind to Frizzled (FZD) receptors which are seven transmembrane-domain protein receptors (Nile, Mukund, Stanger, Wang, & Hannoush, 2017). At least 10 FZD receptors are identified in human cells. FZD receptor is activated by Wnt ligand binding (MacDonald, Tamai, & He, 2009).

How it is measured or detected:
- Secretion of WNT requires a number of other dedicated factors including the sortin receptor Wntless (WLS), which binds to Wnt and escorts it to the cell surface (Banziger et al., 2006; Ching & Nusse, 2006)
- Wnt signaling is activated by the gene mutations of the signaling components (Ziv et al., 2017).
- Wnt1, Wnt3a, and Wnt5a protein expression are measured by immunoblotting using antibodies for Wnt1, Wnt3a, and Wnt5a, respectively (J. Du et al., 2016; B. Wang et al., 2017).
- WNT2, of which expression is detected by quantitative PCR, immunoblotting, and immunohistochemistry, induces EMT (Zhou et al., 2016).
- Frizzled receptor protein level on the cell surface is measured by flow cytometry with pan-FZD antibody (Jiang et al., 2015; Zeng et al., 2018). DVL protein level is measured by immunoblotting with anti-DVL2 antibodies (Zeng et al., 2018).
- Fzd mRNA level is measured by quantitative reverse transcription-polymerase chain reaction (RT-PCR) (Zeng et al., 2018).
- The up-regulation of WNT ligand expression occurs in Homo sapiens (B. Wang et al., 2017).
- The Wnt genes play an important role in the secretion from cells, glycosylation, and tight association with the cell surface and extracellular matrix in Drosophila melanogaster (Willert & Nusse, 2012).

Taxonomic applicability:
Oligomerization of FZD and low-density lipoprotein receptor-related protein 5/6 (LRP5/6) activates Wnt/beta-catenin signaling in Homo sapiens (Hua et al., 2018).

References:
Banziger, C., Soldini, D., Schutt, C., Zipperlen, P., Hausmann, G., & Basler, K. (2006). Wntless, a conserved membrane protein dedicated to the secretion of Wnt proteins from signaling cells. Cell, 125(3), 509-522. doi:10.1016/j.cell.2006.02.049
Bhanot, P., Brink, M., Samos, C. H., Hsieh, J.-C., Wang, Y., Macke, J. P., . . . Nusse, R. (1996). A new member of the frizzled family from Drosophila functions as a Wingless receptor. Nature, 382, 225. doi:10.1038/382225a0
Ching, W., & Nusse, R. (2006). A dedicated Wnt secretion factor. Cell, 125(3), 432-433. doi:10.1016/j.cell.2006.04.018
Clevers, H. (2006). Wnt/beta-catenin signaling in development and disease. Cell, 127(3), 469-480. doi:10.1016/j.cell.2006.10.018
Clevers, H., & Nusse, R. (2012). Wnt/beta-catenin signaling and disease. Cell, 149(6), 1192-1205. doi:10.1016/j.cell.2012.05.012
De, A. (2011). Wnt/Ca2+ signaling pathway: a brief overview. Acta Biochim Biophys Sin (Shanghai), 43(10), 745-756. doi:10.1093/abbs/gmr079
Du, J., Zu, Y., Li, J., Du, S., Xu, Y., Zhang, L., . . . Yang, C. (2016). Extracellular matrix stiffness dictates Wnt expression through integrin pathway. Sci Rep, 6, 20395. doi:10.1038/srep20395
Foulquier, S., Daskalopoulos, E. P., Lluri, G., Hermans, K. C. M., Deb, A., & Blankesteijn, W. M. (2018). WNT Signaling in Cardiac and Vascular Disease. Pharmacol Rev, 70(1), 68-141. doi:10.1124/pr.117.013896
Hua, Y., Yang, Y., Li, Q., He, X., Zhu, W., Wang, J., & Gan, X. (2018). Oligomerization of Frizzled and LRP5/6 protein initiates intracellular signaling for the canonical WNT/beta-catenin pathway. J Biol Chem, 293(51), 19710-19724. doi:10.1074/jbc.RA118.004434
Jiang, X., Charlat, O., Zamponi, R., Yang, Y., & Cong, F. (2015). Dishevelled promotes Wnt receptor degradation through recruitment of ZNRF3/RNF43 E3 ubiquitin ligases. Mol Cell, 58(3), 522-533. doi:10.1016/j.molcel.2015.03.015
Katoh, M. (2001). Molecular cloning and characterization of human WNT3. International journal of oncology, 19(5), 977-982. Retrieved from https://www.ncbi.nlm.nih.gov/pubmed/11604997
Kusserow, A., Pang, K., Sturm, C., Hrouda, M., Lentfer, J., Schmidt, H. A., . . . Holstein, T. W. (2005). Unexpected complexity of the Wnt gene family in a sea anemone. Nature, 433(7022), 156-160. doi:10.1038/nature03158
Lai, S. L., Chien, A. J., & Moon, R. T. (2009). Wnt/Fz signaling and the cytoskeleton: potential roles in tumorigenesis. Cell Res, 19(5), 532-545. doi:10.1038/cr.2009.41
MacDonald, B. T., Tamai, K., & He, X. (2009). Wnt/beta-catenin signaling: components, mechanisms, and diseases. Dev Cell, 17(1), 9-26. doi:10.1016/j.devcel.2009.06.016
Mohammed, M. K., Shao, C., Wang, J., Wei, Q., Wang, X., Collier, Z., . . . Lee, M. J. (2016). Wnt/beta-catenin signaling plays an ever-expanding role in stem cell self-renewal, tumorigenesis and cancer chemoresistance. Genes Dis, 3(1), 11-40. doi:10.1016/j.gendis.2015.12.004
Nile, A. H., Mukund, S., Stanger, K., Wang, W., & Hannoush, R. N. (2017). Unsaturated fatty acyl recognition by Frizzled receptors mediates dimerization upon Wnt ligand binding. Proc Natl Acad Sci U S A, 114(16), 4147-4152. doi:10.1073/pnas.1618293114
Saha, S., Aranda, E., Hayakawa, Y., Bhanja, P., Atay, S., Brodin, N. P., . . . Pollard, J. W. (2016). Macrophage-derived extracellular vesicle-packaged WNTs rescue intestinal stem cells and enhance survival after radiation injury. Nature Communications, 7(1), 13096. doi:10.1038/ncomms13096
Saito-Diaz, K., Chen, T. W., Wang, X., Thorne, C. A., Wallace, H. A., Page-McCaw, A., & Lee, E. (2013). The way Wnt works: components and mechanism. Growth Factors, 31(1), 1-31. doi:10.3109/08977194.2012.752737
Wang, B., Tang, Z., Gong, H., Zhu, L., & Liu, X. (2017). Wnt5a promotes epithelial-to-mesenchymal transition and metastasis in non-small-cell lung cancer. Biosci Rep, 37(6). doi:10.1042/BSR20171092
Willert, K., & Nusse, R. (2012). Wnt proteins. Cold Spring Harb Perspect Biol, 4(9), a007864. doi:10.1101/cshperspect.a007864
Zeng, H., Lu, B., Zamponi, R., Yang, Z., Wetzel, K., Loureiro, J., . . . Cong, F. (2018). mTORC1 signaling suppresses Wnt/beta-catenin signaling through DVL-dependent regulation of Wnt receptor FZD level. Proc Natl Acad Sci U S A, 115(44), E10362-E10369. doi:10.1073/pnas.1808575115
Zhou, Y., Huang, Y., Cao, X., Xu, J., Zhang, L., Wang, J., . . . Zheng, M. (2016). WNT2 Promotes Cervical Carcinoma Metastasis and Induction of Epithelial-Mesenchymal Transition. PLoS One, 11(8), e0160414. doi:10.1371/journal.pone.0160414
Ziv, E., Yarmohammadi, H., Boas, F. E., Petre, E. N., Brown, K. T., Solomon, S. B., . . . Erinjeri, J. P. (2017). Gene Signature Associated with Upregulation of the Wnt/beta-Catenin Signaling Pathway Predicts Tumor Response to Transarterial Embolization. J Vasc Interv Radiol, 28(3), 349-355 e341. doi:10.1016/j.jvir.2016.11.004